Ortholog: glutathione-regulated potassium-efflux system protein KefC
KEGG ortholog K11745
Symbol: kefC

## Functional classification
* KEGG Orthology (KO) > Brite Hierarchies > Protein families: signaling and cellular processes > Transporters
* Transporters > Other transporters > Electrochemical potential-driven transporters

## Genes in model organisms
* Escherichia coli K-12 MG1655: kefC

## Cross-references
* COG: COG0475 COG1226
* TC: 2.A.37.1.1

## References
* Roosild TP et al. Mechanism of ligand-gated potassium efflux in bacterial pathogens. Proc Natl Acad Sci U S A 107:19784-9 (2010) PMID:21041667
